Metabolic Pathway of Fluoropyrimidines, adapted from White
DPYD genotype-guided dose personalisation for fluoropyrimidine-based chemotherapy prescribing in solid organ cancer patients in Australia: GeneScreen 5-FU study protocol. Cassandra White, et al. BMC Cancer. 2024;24(NA). PMC11549825, F1

Metabolic Pathway of Fluoropyrimidines, adapted from White [8]. Legend: * Fluoropyrimidine chemotherapeutic agents, ^ Genes. Enzymes: CES; carboxyl esterase, CDA; cytodine deaminsae, TP; thymidine phosphorylase, TS; thymidylate synthase, DPD; dihydropyrimidine dehydrogenase, DHP; dihydropyrimidinase, B-UP; beta-ureidopropionase. Metabolites: 5’dFCR; 5’-deoxyfluorocytidine riboside, 5’dFUR; 5’-deoxyfluorouridine, FUH2; dihydrofluorouracil, FUPA; fluoro-beta-ureidopropionate, FBAL; fluoro-beta-alanine, FUMP; fluorouridine monophosphate, FUDP; fluorouridine diphosphate, FUTP; fluorouridine triphosphate, FUDR; fluorodeoxyuridine, FdUMP; fluorodeoxyuridine monophosphate, FdUDP; fluorodeoxyuridine diphosphate, FdUTP; fluorodeoxyuridine triphosphate, dUMP; deoxyuridine monophosphate, dTMP; deoxythymidine monophosphate. Genes: DPYD encodes DPD, TYMS encodes TS

Candidate Homo sapiens genes, from OCR of the figure and alias matching: CDA
